RHEA:41007: 6-linalyl-2-O,3-dimethylflaviolin synthase

Enzyme classification: EC 2.5.1.124, 6-linalyl-2-O,3-dimethylflaviolin synthase
Equation: 2-O,3-dimethylflaviolin + (2E)-geranyl diphosphate = 6-linalyl-2-O,3-dimethylflaviolin + diphosphate
Participants:
- 2-O,3-dimethylflaviolin [2-O,3-dimethylflaviolin-7-olate]: CHEBI:78589; formula C12H9O5, charge -1; SMILES COC1=C(C)C(=O)c2c(O)cc([O-])cc2C1=O
- (2E)-geranyl diphosphate [geranyl diphosphate(3−)]: CHEBI:58057; formula C10H17O7P2, charge -3; SMILES CC(C)=CCC/C(C)=C/COP(=O)([O-])OP(=O)([O-])[O-]
- 6-linalyl-2-O,3-dimethylflaviolin [6-linalyl-2-O,3-dimethylflaviolin-7-olate]: CHEBI:78588; formula C22H25O5, charge -1; SMILES C=CC(C)(CCC=C(C)C)c1c([O-])cc2c(c1O)C(=O)C(C)=C(OC)C2=O
- diphosphate [diphosphate(3−)]: CHEBI:33019; formula HO7P2, charge -3; SMILES O=P([O-])([O-])OP(=O)([O-])O
Reaction SMILES (left to right): COC1=C(C)C(=O)C2=C(C=C([O-])C=C2O)C1=O.CC(C)=CCC/C(C)=C/COP(=O)([O-])OP(=O)([O-])[O-]>>C=CC(C)(CCC=C(C)C)C1=C(O)C2=C(C=C1[O-])C(=O)C(OC)=C(C)C2=O.O=P([O-])([O-])OP(=O)([O-])O
Status: approved, chemically balanced.
Cross-references: MetaCyc RXN-15422

Enzymes curated in Swiss-Prot (1 proteins, 1 organisms):
- Streptomyces sp. (strain KO-3988): fur7, Furaquinocin biosynthesis prenyltransferase (Q2L6E3; experimental; PMID:20937800)

Literature: PMID:20937800
